Pathway figure: Exosomes loaded with noncoding RNAs mediate intercellular communication
Paper: Roles of Exosome–Derived Noncoding RNA in Fibrosis. Yujing Wang, et al. Mol Cells. 2026 Feb;49(2). PMC12861206, F1

Caption: Exosomes loaded with noncoding RNAs mediate intercellular communication. In the donor cell, RNA polymerase II (RNA Pol II) transcribes precursor noncoding RNAs (pre-miRNA from pri-miRNA, lncRNA, and circRNA from pre-mRNA via back-splicing) in the nucleus. Following nuclear export and maturation in the cytoplasm, these ncRNAs are selectively packaged into exosomes through interactions with RNA-binding proteins (RBPs). This packaging occurs during the formation of intraluminal vesicles within multivesicular endosomes (MVEs). Upon fusion of the MVE with the plasma membrane, exosomes are released into the extracellular space. Recipient cells (top) internalize these exosomes through 4 distinct, numbered mechanisms: direct fusion with the plasma membrane; endocytosis of extracellular constituents; receptor-ligand binding, which triggers an intracellular signaling pathway; and phagocytosis or macropinocytosis. The delivered ncRNAs subsequently modulate gene expression and cellular functions in the recipient cytoplasm
